RPL42B (SGD:S000001183)
GO-CAM causal activity model. Organism: Saccharomyces cerevisiae S288C.

Annotated activities:
- RPL42B acts in cytoplasmic translation [PMID 11983894]
- RPL42B has structural constituent of ribosome [PMID 11983894]
- RPL42B has zinc ion binding [PMID 30358795]
Other statements:
- RPL42B (part of cytosolic large ribosomal subunit) [PMID 11983894]